Olfr1417 (MGI:MGI:3031251)
GO-CAM causal activity model. Organism: Mus musculus.

Annotated activities:
- Or10v5 acts causally upstream of or within sensory perception of smell [sequence alignment: PMID 14611657]
- Or10v5 acts causally upstream of or within G protein-coupled receptor signaling pathway [sequence alignment: PMID 14611657]
- Or10v5 has olfactory receptor activity [sequence alignment: PMID 14611657]
Other statements:
- Or10v5 (located in membrane) [sequence alignment: PMID 14611657]